Tolyporphins–Exotic Tetrapyrrole Pigments in a Cyanobacterium—A Review
Tolyporphins–Exotic Tetrapyrrole Pigments in a Cyanobacterium—A Review. Kathy-Uyen Nguyen, et al. Molecules. 2023 Aug;28(16). PMC10459692, F61

Emerging picture of a possible biosynthetic pathway to tolyporphins
